Biological roles and clinical significance of estrogen and androgen receptors in head and neck cancers
Biological roles and clinical significance of estrogen and androgen receptors in head and neck cancers. Chunhong Qin, et al. J Cancer. 2022;13(7):2189-2199. PMC9066210, F4

Forkhead box protein A1 (FOXA1) regulates tumor cell proliferation by modulating the expression of insulin-like growth factor-binding protein 3 (IGFBP-3) in prostate cancer. Decrease in the levels of FOXA1 and AR lead to an increase in IGFBP-3 expression, thereby inhibiting the proliferation of cancer cells. IGFBP-3 can suppress the biology of IGF-1 utilization, as well as inhibit the interaction between IGF-1 and the IGF-1 receptor, thereby exerting tumor-suppressive effects. Increased IGFBP-3 following FOXA1 depletion restrains the phosphorylation of signaling mediators, including MAPK and Akt, in the IGF-1 signaling pathway, thereby mediating cell cycle blockade in prostate cancer cells through p21 and p27. AR: androgen receptor; MAPK: mitogen-activated protein kinase.

Possible Homo sapiens genes, matched automatically to the figure's text: FOXA1, IGFBP3, AR, IGF1
